Ppapdc1b, phosphatidic acid phosphatase type 2 domain containing 1B (Rattus norvegicus)
============================================================

Lipid-related gene in the LIPID MAPS Proteome Database (LMP013622). Gene ID 680466. UniProt D3ZIJ1.

Alternate names: phosphatidate phosphatase PPAPDC1B;
Map Location: 16q12.4
GO function: phosphatidate phosphatase activity (ISS)
GO process: phospholipid dephosphorylation (ISS)
GO component: membrane (IEA)
Domains: Phosphatidate phosphatase PPAPDC1A/PPAPDC1B; Phosphatidic acid phosphatase type 2/haloperoxidase